EC 1.2.1.10: acetaldehyde dehydrogenase (acetylating) (BRENDA) (part 3 of 3)
Reaction: acetaldehyde + CoA + NAD+ = acetyl-CoA + NADH + H+

Protein in Moorella sp. HUC22-1: studied in [Inokuma 2007]
Substrates and products in Moorella sp. HUC22-1: acetaldehyde + NAD+ + CoA <=> acetyl-CoA + NADH + H+ [Inokuma 2007]; acetaldehyde + NADP+ + CoA <=> acetyl-CoA + NADPH + H+ [Inokuma 2007]; acetyl-CoA + NADH + H+ <=> acetaldehyde + NAD+ + CoA [Inokuma 2007]; acetyl-CoA + NADPH + H+ <=> acetaldehyde + NADP+ + CoA [Inokuma 2007]
Cofactors in Moorella sp. HUC22-1: NADH (NADH is preferred 7-8fold over NADPH) [Inokuma 2007]; NADPH (NADH is preferred 7-8fold over NADPH) [Inokuma 2007]
KM in Moorella sp. HUC22-1: 1.6 mM for acetyl-CoA (pH 8.0, 60°C) [Inokuma 2007]; 4.3 mM for acetaldehyde (pH 8.0, 60°C) [Inokuma 2007]
Specific activity in Moorella sp. HUC22-1: 2.8 µmol/min/mg (cleavage of thioester, cofactor NADPH, pH 8.0, 60°C) [Inokuma 2007]; 3.7 µmol/min/mg (condensation of thioester, cofactor NADP+, pH 10.0, 60°C) [Inokuma 2007]; 18.8 µmol/min/mg (cleavage of thioester, cofactor NADH, pH 8.0, 60°C) [Inokuma 2007]; 29.9 µmol/min/mg (condensation of thioester, cofactor NAD+, pH 10.0, 60°C) [Inokuma 2007]
pH optimum in Moorella sp. HUC22-1: 8 (cleavage of thioester) [Inokuma 2007]; 10 (condensation of thiopester) [Inokuma 2007]
Temperature optimum in Moorella sp. HUC22-1: 60 °C (at pH 8.0) [Inokuma 2007]
Temperature range in Moorella sp. HUC22-1: 50 °C (71% of maximum activity) [Inokuma 2007]; 70 °C (52% of maximum activity) [Inokuma 2007]
Cloning in Moorella sp. HUC22-1: expression in Escherichia coli [Inokuma 2007]
Application in Moorella sp. HUC22-1: synthesis (50 microg of alcohol dehydrogenase AdhA, EC 1.1.1.2, and 50 microg actaldehyde dehydrogenase AldH, EC 1.2.1.10, in buffer solution (pH 8.0) containing NADPH, NADH and acetyl-CoA at 60°C, produce 1.6 mM ethanol from 3 mM acetyl-CoA after 90 min) [Inokuma 2007]
Names used in Moorella sp. HUC22-1: ALDH [Inokuma 2007]

Protein in Acinetobacter sp. HBS-2: A5JT11 [Zhao 2009]
Natural substrates and products in Acinetobacter sp. HBS-2: acetaldehyde + CoA + NAD+ <=> acetyl-CoA + NADH + H+ [Zhao 2009]; formaldehyde + CoA + NAD+ -> formyl-CoA + NADH + H+ [Zhao 2009]; propionaldehyde + CoA + NAD+ -> propionyl-CoA + NADH + H+ [Zhao 2009]
Cofactors in Acinetobacter sp. HBS-2: NAD+ [Zhao 2009]
Metals and ions in Acinetobacter sp. HBS-2: Mn2+ (activity of the enzyme is elevated) [Zhao 2009]
KM in Acinetobacter sp. HBS-2: 0.00049 mM for propionaldehyde [Zhao 2009]; 0.00212 mM for formaldehyde [Zhao 2009]; 0.01518 mM for acetaldehyde [Zhao 2009]
Specific activity in Acinetobacter sp. HBS-2: 60.6 µmol/min/mg (recombinant enzyme) [Zhao 2009]
Subunits in Acinetobacter sp. HBS-2: x * 57000, SDS-PAGE [Zhao 2009]
Molecular weight in Acinetobacter sp. HBS-2: 57000 Da (SDS-PAGE) [Zhao 2009]
Cloning in Acinetobacter sp. HBS-2: in Escherichia coli BL21 cells [Zhao 2009]
Purification in Acinetobacter sp. HBS-2: by affinity chromatography by means of a Ni-Sepharose column [Zhao 2009]
Names used in Acinetobacter sp. HBS-2: acetaldehyde dehydrogenase [Zhao 2009]; aldehyde dehydrogenase [Zhao 2009]; ALDH [Zhao 2009]

Protein in Aeromonas hydrophila: studied in [Lan 2013]
Natural substrates and products in Aeromonas hydrophila: acetyl-CoA + NADH + H+ <=> acetaldehyde + CoA + NAD+ (best substrate) [Lan 2013]; butanoyl-CoA + NADH + H+ <=> butanal + CoA + NAD+ [Lan 2013]; propanoyl-CoA + NADH + H+ <=> propanal + CoA + NAD+ [Lan 2013]
Substrates and products in Aeromonas hydrophila: butanoyl-CoA + NADH + H+ -> butanal + CoA + NAD+ [Lan 2013]; substrate chain length specificity of the enzyme is C2-C4, overview [Lan 2013]
Cofactors in Aeromonas hydrophila: NADH [Lan 2013]
KM in Aeromonas hydrophila: no Michaelis-Menten behaviour [Lan 2013]
Specific activity in Aeromonas hydrophila: 1.7 µmol/min/mg (with butanoyl-CoA, pH 7.15, 30°C) [Lan 2013]
Function in Aeromonas hydrophila: metabolism (the oxygen sensitivity of CoA-acylating aldehyde dehydrogenase appears to be a key limiting factor for cyanobacteria to produce alcohols through the CoA-dependent route) [Lan 2013]
pH optimum in Aeromonas hydrophila: 7.15 (assay at) [Lan 2013]
Temperature optimum in Aeromonas hydrophila: 30 °C (assay at) [Lan 2013]
Oxidation stability in Aeromonas hydrophila: the enzyme is oxygen-tolerant [Lan 2013]
Cloning in Aeromonas hydrophila: gene pduP, recombinant expression in Escherichia coli strain JCL166, strain JCL166 cannot grow anaerobically unless complemented by an exogenous fermentation pathway such as n-butanol biosynthesis. Recombinant coexpression of PduP with the enzymes of the n-butanol synthesis pathway in Synechococcus elongatus strain PCC 7942 results in autotrophic n-butanol production [Lan 2013]
Names used in Aeromonas hydrophila: CoA-acylating aldehyde dehydrogenase [Lan 2013]; coenzyme A-acylating aldehyde dehydrogenase [Lan 2013]; PduP [Lan 2013]

Protein in Thermoanaerobacterium saccharolyticum: A0A0H3W5K4, Tsac_0416 (I3VSF1) (A0A0H3W5K4: bifunctional aldehyde-alcohol dehydrogenase) [Lo 2015]
Substrates and products in Thermoanaerobacterium saccharolyticum: acetyl-CoA + NADH + H+ -> acetaldehyde + CoA + NAD+ [Lo 2015]; acetyl-CoA + NADPH + H+ -> acetaldehyde + CoA + NADP+ [Lo 2015]
Cofactors in Thermoanaerobacterium saccharolyticum: NADH [Lo 2015]; NADPH [Lo 2015]
Specific activity in Thermoanaerobacterium saccharolyticum: 0.05 µmol/min/mg (wild-type, cosubstrate NADPH, pH 7.0, 55°C) [Lo 2015]; 0.09 µmol/min/mg (gene AdhE deletion mutant, cosubstrate NADH, pH 7.0, 55°C) [Lo 2015]; 0.09 µmol/min/mg (gene AdhE deletion mutant, cosubstrate NADPH, pH 7.0, 55°C) [Lo 2015]; 0.09 µmol/min/mg (wild-type, cosubstrate NADH, pH 7.0, 55°C) [Lo 2015]
Function in Thermoanaerobacterium saccharolyticum: physiological function (deletion of the bifunctional alcohol and aldehyde dehydrogenase gene adhE reduces ethanol production by more than 95%. In the deletion strain, fermentation products shift from ethanol to lactate production and result in lower cell density and longer time to reach maximal cell density. It loses more than 85% of alcohol dehydrogenase activity. Aldehyde dehydrogenase activity does not appear to be affected, although its activity is low in cell extracts. Adding ubiquinone-0 to the aldehyde dehydrogenase assay increases activity in the parent strain but does not increase activity in the adhE deletion strain) [Lo 2015]; physiological function (deletion of adhE reduces ethanol production by more than 95%. Fermentation products shift from ethanol to lactate production and result in lower cell density and longer time to reach maximal cell density. The adhE deletion strain loses more than 85% of alcohol dehydrogenase activity. Aldehyde dehydrogenase activity does not appear to be affected) [Lo 2015]
Names used in Thermoanaerobacterium saccharolyticum: AdhE [Lo 2015]; AdhE (bifunctional alcohol and aldehyde dehydrogenase gene) [Lo 2015]; Tsac_0416 [Lo 2015]

Protein in Acetivibrio thermocellus: adhE (A0A0H3W5U9), Cthe_0423 (A3DCI2) (adhE (A0A0H3W5U9): bifunctional aldehyde-alcohol dehydrogenase) [Lo 2015]
Substrates and products in Acetivibrio thermocellus: acetyl-CoA + NADH + H+ -> acetaldehyde + CoA + NAD+ [Lo 2015]; acetyl-CoA + NADPH + H+ -> acetaldehyde + CoA + NADP+ [Lo 2015]
Cofactors in Acetivibrio thermocellus: NADH [Lo 2015]; NADPH [Lo 2015]
Specific activity in Acetivibrio thermocellus: 0.04 µmol/min/mg (gene AdhE deletion mutant, cosubstrate NADH, pH 7.0, 55°C) [Lo 2015]; 0.1 µmol/min/mg (gene AdhE deletion mutant, cosubstrate NADPH, pH 7.0, 55°C) [Lo 2015]; 0.16 µmol/min/mg (wild-type, cosubstrate NADPH, pH 7.0, 55°C) [Lo 2015]; 2.18 µmol/min/mg (wild-type, cosubstrate NADH, pH 7.0, 55°C) [Lo 2015]
Function in Acetivibrio thermocellus: physiological function (deletion of the bifunctional alcohol and aldehyde dehydrogenase gene adhE reduces ethanol production by more than 95%. In the deletion strains, fermentation products shift from ethanol to lactate production and result in lower cell density and longer time to reach maximal cell density. The deletion strain additionally contains a point mutation in the lactate dehydrogenase gene, which appears to deregulate its activation by fructose 1,6-bisphosphate, leading to constitutive activation of lactate dehydrogenase) [Lo 2015]; physiological function (deletion of adhE reduces ethanol production by more than 95%. Fermentation products shift from ethanol to lactate production and result in lower cell density and longer time to reach maximal cell density. The adhE deletion strain loses more than 90% of ALDH and ADH activity in cell extracts) [Lo 2015]
Names used in Acetivibrio thermocellus: AdhE [Lo 2015]; AdhE (bifunctional alcohol and aldehyde dehydrogenase gene) [Lo 2015]

Protein in Polytomella sp. Pringsheim 198.80: ADHE2 (Q70YJ9) [Atteia 2003]
Function in Polytomella sp. Pringsheim 198.80: metabolism (ADHE can be involved either in ethanol production or assimilation, or both, depending upon environmental conditions. Presence of ADHE in an oxygen-respiring algal mitochondrion and co-expression at ambient oxygen levels with respiratory chain components is unexpected with respect to the view that eukaryotes acquire ADHE genes specifically as an adaptation to an anaerobic lifestyle) [Atteia 2003]
Expression in Polytomella sp. Pringsheim 198.80: up-regulated (expression is strongly influenced by the pH of the culture medium. Expression in cells grown on ethanol is higher at pH 6.0 than at pH 3.7) [Atteia 2003]
Localisation in Polytomella sp. Pringsheim 198.80: mitochondrion (higher enzyme level in mitochondria from cells grown at pH 6.0 than in mitochondria from cells grown at pH 3.7) [Atteia 2003]
Source tissue in Polytomella sp. Pringsheim 198.80: culture condition:ethanol-grown cell (at pH 6.0 and pH 3.7) [Atteia 2003]
Subunits in Polytomella sp. Pringsheim 198.80: x * 85000, SDS-PAGE [Atteia 2003]; x * 88000, calculated from sequence [Atteia 2003]
Molecular weight in Polytomella sp. Pringsheim 198.80: 85000 Da (x * 85000, SDS-PAGE) [Atteia 2003]; 88000 Da [Atteia 2003]
pI in Polytomella sp. Pringsheim 198.80: 6.98 (calculated from sequence) [Atteia 2003]
Names used in Polytomella sp. Pringsheim 198.80: AdhE (bifunctional enzyme, containing both aldehyde dehydrogenase and alcohol dehydrogenase activities) [Atteia 2003]

Protein in Pseudomonas sp. CF 600: studied in [Powlowski 1993, Manjasetty 2001, Manjasetty 2003]; dmpF (Q52060) (dmpF) [Smith 2014]
Natural substrates and products in Pseudomonas sp. CF 600: acetaldehyde + CoA + NAD+ -> acetyl-CoA + NADH [Powlowski 1993]; acetaldehyde + CoA + NAD+ <=> acetyl-CoA + NADH (involved in degradation of toxic aromatic compounds via the intermediate catechol) [Manjasetty 2003]; DmpFG is a bifunctional enzyme comprised of an aldolase subunit, DmpG, and a dehydrogenase subunit, DmpF. The aldehyde intermediate produced by the aldolase is channeled directly through a buried molecular channel in the protein structure from the aldolase to the dehydrogenase active site. Binding and channeling of alternative substrates in the enzyme DmpFG, molecular dynamics, overview [Smith 2014]
Substrates and products in Pseudomonas sp. CF 600: formaldehyde + CoA + NAD+ -> formyl-CoA + NADH [Powlowski 1993]; isobutyraldehyde + CoA + NAD+ -> isobutyryl-CoA + NADH [Powlowski 1993]; n-butyraldehyde + CoA + NAD+ -> n-butyryl-CoA + NADH [Powlowski 1993]; propanal + CoA + NAD+ -> propionyl-CoA + NADH (initial rate of reaction with propanal is 2.7fold slower than that with acetaldehyde) [Powlowski 1993]; acetaldehyde + CoA + NAD+ <=> acetyl-CoA + NADH [Manjasetty 2003]

Protein in Giardia intestinalis WB / CC 30957: srain WB [Sanchez 1998]
Natural substrates and products in Giardia intestinalis WB / CC 30957: acetaldehyde + CoA + NAD+ <=> acetyl-CoA + NADH [Sanchez 1998]; propanal + CoA + NAD+ <=> propionyl-CoA + NADH (is used 63% as efficiently as acetaldehyde) [Sanchez 1998]
Substrates and products in Giardia intestinalis WB / CC 30957: acetaldehyde + CoA + NAD+ <=> acetyl-CoA + NADH (enzyme carries aldehyde and alcohol dehydrogenase activity) [Sanchez 1998]; isobutyraldehyde + CoA + NAD+ <=> isobutyryl-CoA + NADH [Sanchez 1998]; n-butyraldehyde + CoA + NAD+ -> n-butyryl-CoA + NADH [Sanchez 1998]

Protein in Thermoanaerobacter sp. X514: B0K4A2 [Keller 2017]
Substrates and products in Thermoanaerobacter sp. X514: acetyl-CoA + NADH + H+ -> acetaldehyde + NAD+ + CoA (AdhE is a bifunctional enzyme, containing both aldehyde dehydrogenase and alcohol dehydrogenase activities) [Keller 2017]
Cofactors in Thermoanaerobacter sp. X514: NADH [Keller 2017]
Cloning in Thermoanaerobacter sp. X514: expression of the enzyme from Thermoanaerobacter sp. X514 in Pyrococcus furiosus from which the native aldehyde oxidoreductase (AOR) gene is deleted. Ethanol and acetate are the only major carbon end-products from glucose under these conditions. The amount of ethanol produced per estimated glucose consumed is increased from the background level 0.7 respectively [Keller 2017]
Application in Thermoanaerobacter sp. X514: biofuel production (ethanol production by the hyperthermophilic archaeon Pyrococcus furiosus by expression of bacterial bifunctional alcohol dehydrogenase from Thermoanaerobacter sp. X514. Ethanol and acetate are the only major carbon end-products from glucose under these conditions. The amount of ethanol produced per estimated glucose consumed is increased from the background level 0.7 respectively. Although ethanol production from acetyl-CoA is demonstrated in Pyrococcus furiosus, the highest ethanol yield (from strain Te-AdhEA) is still lower than that of the AAA pathway in Pyrococcus furiosus, which functions via the native enzymes acetyl-CoA synthetase (ACS) and aldehyde oxidoreductase (AOR) along with heterologously expressed alcohol dehydrogenase (AdhA)) [Keller 2017]
Names used in Thermoanaerobacter sp. X514: AdhE (bifunctional enzyme, containing both aldehyde dehydrogenase and alcohol dehydrogenase activities) [Keller 2017]

Protein in Clostridium beijerinckii NRRL B592: studied in [Yan 1990]
Natural substrates and products in Clostridium beijerinckii NRRL B592: acetaldehyde + CoA + NAD+ <=> acetyl-CoA + NADH [Yan 1990]
Substrates and products in Clostridium beijerinckii NRRL B592: acetyl-CoA + NADPH + H+ <=> acetaldehyde + CoA + NADP+ [Yan 1990]; butyryl-CoA + NADPH + H+ <=> butyraldehyde + CoA + NADP+ [Yan 1990]; n-butyraldehyde + CoA + NAD+ <=> n-butyryl-CoA + NADH [Yan 1990]

Protein in Escherichia coli B / ATCC 11303: studied in [Shone 1981]
Natural substrates and products in Escherichia coli B / ATCC 11303: acetaldehyde + CoA + NAD+ <=> acetyl-CoA + NADH (during glucose fermentation) [Shone 1981]
Substrates and products in Escherichia coli B / ATCC 11303: acetaldehyde + CoA + NAD+ -> acetyl-CoA + NADH [Shone 1981]; not benzaldehyde [Shone 1981]

Protein in Thermus thermophilus: TTHB247 (Q53WH9) [Krutsakorn 2013]
Cloning in Thermus thermophilus: expression in Escherichia coli [Krutsakorn 2013]
Application in Thermus thermophilus: synthesis (construction of a bypassed pyruvate decarboxylation pathway, through which pyruvate can be converted to acetyl-CoA, by using a coupled enzyme system consisting of pyruvate decarboxylase from Acetobacter pasteurianus and the CoA-acylating aldehyde dehydrogenase from Thermus thermophilus. A cofactor-balanced and CoA-recycling synthetic pathway for N-acetylglutamate production is designed by coupling the bypassed pathway with the glutamate dehydrogenase from Thermus thermophilus and N-acetylglutamate synthase from Thermotoga maritima. N-Acetylglutamate can be produced from an equimolar mixture of pyruvate and alpha-ketoglutarate with a molar yield of 55% through the synthetic pathway consisting of a mixture of four recombinant Escherichia coli strains having either one of the thermostable enzymes. The overall recycling number of CoA is 27) [Krutsakorn 2013]
Names used in Thermus thermophilus: TTHB247 [Krutsakorn 2013]

Protein in Anaerobium acetethylicum: A0A1D3TRQ6 [Patil 2017]
Substrates and products in Anaerobium acetethylicum: acetyl-CoA + NADH + H+ -> acetaldehyde + CoA + NAD+ (activity of the enzyme is confirmed by proteome analysis and enzyme assays with cell extract glycerol-grown cells) [Patil 2017]
Function in Anaerobium acetethylicum: metabolism (anaerobic fermentative metabolism of glycerol. Proteome analysis as well as enzyme assays performed in cell-free extracts demonstrate that glycerol is degraded via glyceraldehyde-3-phosphate, which is further metabolized through the lower part of glycolysis leading to formation of mainly ethanol and hydrogen) [Patil 2017]
Application in Anaerobium acetethylicum: biofuel production (proteome analysis as well as enzyme assays performed in cell-free extracts demonstrates that glycerol is degraded via glyceraldehyde-3-phosphate, which is further metabolized through the lower part of glycolysis leading to formation of mainly ethanol and hydrogen. Fermentation of glycerol to ethanol and hydrogen by this bacterium represents a remarkable option to add value to the biodiesel industries by utilization of surplus glycerol) [Patil 2017]

Protein in Thermoanaerobacterium saccharolyticum DSM 8691: Tsac_0416 (I3VSF1) [Lo 2015]
Substrates and products in Thermoanaerobacterium saccharolyticum DSM 8691: acetyl-CoA + NADH + H+ -> acetaldehyde + CoA + NAD+ [Lo 2015]; acetyl-CoA + NADPH + H+ -> acetaldehyde + CoA + NADP+ [Lo 2015]

Protein in Chlamydomonas reinhardtii CC-124: adhE (Q1RS84) [Van Lis 2017]
Natural substrates and products in Chlamydomonas reinhardtii CC-124: the bifunctional enzymes commonly produce ethanol from acetyl-CoA with acetaldehyde as intermediate [Van Lis 2017]
Substrates and products in Chlamydomonas reinhardtii CC-124: ADHE catalyzes the reversible NADH-mediated interconversions of acetyl-CoA, acetaldehyde, and ethanol but seemed to be poised toward the production of ethanol from acetaldehyde [Van Lis 2017]

Protein in Leuconostoc mesenteroides LMC7: AdhE (Q5RLY6) [Koo 2005]
Substrates and products in Leuconostoc mesenteroides LMC7: acetaldehyde + CoA + NAD+ <=> acetyl-CoA + NADH [Koo 2005]

Protein in Escherichia coli XL2-Blue: studied in [Lei 2008]
Substrates and products in Escherichia coli XL2-Blue: acetaldehyde + CoA + NAD+ + H+ -> acetyl-CoA + NADH [Lei 2008]

Substrates and products in Acetivibrio thermocellus DSM 1237: acetyl-CoA + NADH + H+ -> acetaldehyde + CoA + NAD+ [Lo 2015]; acetyl-CoA + NADPH + H+ -> acetaldehyde + CoA + NADP+ [Lo 2015]

Protein in Thermoanaerobacter ethanolicus JW200: C7IV28 [Keller 2017]
Substrates and products in Thermoanaerobacter ethanolicus JW200: acetyl-CoA + NADH + H+ -> acetaldehyde + NAD+ + CoA (AdhE is a bifunctional enzyme, containing both aldehyde dehydrogenase and alcohol dehydrogenase activities) [Keller 2017]

Protein in Thermoanaerobacter ethanolicus 39E: studied in [Burdette 1994]

Protein in Thermus thermophilus DSM 579: TTHB247 (Q53WH9) [Krutsakorn 2013]

References:
[Burdette 1994] Burdette, D.; Zeikus, J.G. Purification of acetaldehyde dehydrogenase and alcohol dehydrogenases from Thermoanaerobacter ethanolicus 39E and characterization of the secondary-alcohol dehydrogenase (2 degrees Adh) as a bifunctional alcohol dehydrogenase-acetyl-CoA reductive thioesterase (1994), Biochem. J., 302, 163-170.
[Shone 1981] Shone, C.C.; Fromm, H.J. Steady-state and pre-steady-state kinetics of coenzyme A linked aldehyde dehydrogenase from Escherichia coli (1981), Biochemistry, 20, 7494-7501.
[Yan 1990] Yan, R.T.; Chen, J.S. Coenzyme A-acylating aldehyde dehydrogenase from Clostridium beijerinckii NRRL B592 (1990), Appl. Environ. Microbiol., 56, 2591-2599.
[Powlowski 1993] Powlowski, J.; Sahlman, L.; Shingler, V. Purification and properties of the physically associated meta-cleavage pathway enzymes 4-hydroxy-2-ketovalerate aldolase and aldehyde dehydrogenase (acylating) from Pseudomonas sp. strain CF600 (1993), J. Bacteriol., 175, 377-385.
[Sanchez 1998] Sanchez, L.B. Aldehyde dehydrogenase (CoA-acetylating) and the mechanism of ethanol formation in the amitochondriate protist, Giardia lamblia (1998), Arch. Biochem. Biophys., 354, 57-64.
[Manjasetty 2001] Manjasetty, B.A.; Croteau, N.; Powlowski, J.; Vrielink, A. Crystallization and preliminary x-ray analysis of dmpFG-encoded 4-hydroxy-2-ketovalerate aldolase-aldehyde dehydrogenase (acylating) from Pseudomonas sp. strain CF600 (2001), Acta Crystallogr. Sect. D, 57, 582-585.
[Manjasetty 2003] Manjasetty, B.A.; Powlowski, J.; Vrielink, A. Crystal structure of a bifunctional aldolase-dehydrogenase: sequestering a reactive and volatile intermediate (2003), Proc. Natl. Acad. Sci. USA, 100, 6992-6997.
[Koo 2005] Koo, O.K.; Jeong, D.W.; Lee, J.M.; Kim, M.J.; Lee, J.H.; Chang, H.C.; Kim, J.H.; Lee, H.J. Cloning and characterization of the bifunctional alcohol/acetaldehyde dehydrogenase gene (adhE) in Leuconostoc mesenteroides isolated from kimchi (2005), Biotechnol. Lett., 27, 505-510.
[Lei 2008] Lei, Y.; Pawelek, P.D.; Powlowski, J. A shared binding site for NAD+ and coenzyme A in an acetaldehyde dehydrogenase involved in bacterial degradation of aromatic compounds (2008), Biochemistry, 47, 6870-6882.
[Zhao 2009] Zhao, Y.; Lei, M.; Wu, Y.; Wang, C.; Zhang, Z.; Deng, F.; Wang, H. Molecular cloning and expression of the complete DNA sequence encoding NAD+-dependent acetaldehyde dehydrogenase from Acinetobacter sp. strain HBS-2 (2009), Ann. Microbiol., 59, 97-104.
[Smith 2014] Smith, N.E.; Vrielink, A.; Attwood, P.V.; Corry, B. Binding and channeling of alternative substrates in the enzyme DmpFG: a molecular dynamics study (2014), Biophys. J., 106, 1681-1690.
[Inokuma 2007] Inokuma, K.; Nakashimada, Y.; Akahoshi, T.; Nishio, N. Characterization of enzymes involved in the ethanol production of Moorella sp. HUC22-1 (2007), Arch. Microbiol., 188, 37-45.
[Lo 2015] Lo, J.; Zheng, T.; Hon, S.; Olson, D.G.; Lynd, L.R. The bifunctional alcohol and aldehyde dehydrogenase gene, adhE, is necessary for ethanol production in Clostridium thermocellum and Thermoanaerobacterium saccharolyticum (2015), J. Bacteriol., 197, 1386-1393.
[Krutsakorn 2013] Krutsakorn, B.; Imagawa, T.; Honda, K.; Okano, K.; Ohtake, H. Construction of an in vitro bypassed pyruvate decarboxylation pathway using thermostable enzyme modules and its application to N-acetylglutamate production (2013), Microb. Cell Fact., 12, 91.
[Keller 2017] Keller, M.W.; Lipscomb, G.L.; Nguyen, D.M.; Crowley, A.T.; Schut, G.J.; Scott, I.; Kelly, R.M.; Adams, M.W. Ethanol production by the hyperthermophilic archaeon Pyrococcus furiosus by expression of bacterial bifunctional alcohol dehydrogenases (2017), Microb. Biotechnol., 10, 1535-1545.
[Atteia 2003] Atteia, A.; van Lis, R.; Mendoza-Hernández, G.; Henze, K.; Martin, W.; Riveros-Rosas, H.; González-Halphen, D. Bifunctional aldehyde/alcohol dehydrogenase (ADHE) in chlorophyte algal mitochondria (2003), Plant Mol. Biol., 53, 175-188.
[Lan 2013] Lan, E.; Ro, S.; Liao, J. Oxygen-tolerant coenzyme A-acylating aldehyde dehydrogenase facilitates efficient photosynthetic n-butanol biosynthesis in cyanobacteria (2013), Energy Environ. Sci., 6, 2672-2681 .
[Patil 2017] Patil, Y.; Junghare, M.; Müller, N. Fermentation of glycerol by Anaerobium acetethylicum and its potential use in biofuel production (2017), Microb. Biotechnol., 10, 203-217 .
[Van Lis 2017] Van Lis, R.; Popek, M.; Coute, Y.; Kosta, A.; Drapier, D.; Nitschke, W.; Atteia, A. Concerted up-regulation of aldehyde/alcohol dehydrogenase (ADHE) and starch in Chlamydomonas reinhardtii increases survival under dark anoxia (2017), J. Biol. Chem., 292, 2395-2410 .